Type: protein
Organism: Homo sapiens

Targets:
[this protein] up-regulates Survival (phenotype) (indirect). PMID 26384349
[this protein] down-regulates Apoptosis (phenotype) (indirect). PMID 26384349

Regulator: SLC16A4
Identifier: O15374
Protein name: Probable monocarboxylate transporter 5